Reaction: rotenone = Amorphigenin
Not balanced or not checked.
Compounds:
- rotenone (MNXM1140728; chebi:28201), C23H22O6, charge 0, SMILES C=C(C)[C@H]1CC2=C(C=CC3=C2O[C@@H]2COC4=C(C=C(OC)C(OC)=C4)[C@@H]2C3=O)O1
- Amorphigenin (MNXM740683; chebi:183897), C23H22O7, charge 0, SMILES C=C(CO)[C@H]1CC2=C3O[C@@H]4COC5=C(C=C(OC)C(OC)=C5)[C@@H]4C(=O)C3=CC=C2O1

The same reaction in each source database:
- ModelSEED: Rotenone = 3'-hydroxyrotenone

Names: RXN-9062.c

Source identifiers: ModelSEED rxn25339
MetaNetX MNXR177387
